Disease: Vibrio furnissii infection
KEGG disease H01070
Category: Bacterial infectious disease

Vibrio furnissii, first described as a gasproducing biovar of V. fluvialis, is associated with human acute gastroenteritis. The pathology of V. furnissii in gastroenteritis is potentially related to hemolysin production. A protein with multifaceted functions in solute binding, in in vitro hemolysis, in antibiotic resistance, and as a virulence factor in bacterial pathogenesis has been identified.

[Pathogens]
* Vibrio furnissii
* Hly-OppA [vfu:vfu_A01533]

[Classification]
* Genome-based classification of infectious diseases > Bacterial infections > Infections caused by other gamma proteobacteria

[Cross-references]
* MeSH: D014735

[References]
* Derber C et al. Vibrio furnissii: an unusual cause of bacteremia and skin lesions after ingestion of seafood. J Clin Microbiol 49:2348-9 (2011) PMID:21450956 [description, env_factor]
* Wu TK et al. Identification of a Vibrio furnissii oligopeptide permease and characterization of its in vitro hemolytic activity. J Bacteriol 189:8215-23 (2007) PMID:17873048 [description]
* Magalhaes V et al. Laboratory evaluation on pathogenic potentialities of Vibrio furnissii. Mem Inst Oswaldo Cruz 88:593-7 (1993) PMID:8139467
